ZDB-PUB-190406-1 epithelial stem cell apoptosis
Organism: Danio rerio
Type: Gene Ontology causal activity model
Gene products: wnt8a

Activities:
1. apoptotic process
   occurs in: epidermal stem cell [PMID 30837472]
   is causally upstream of, positive effect (+) step 2 (wnt8a activity) [PMID 30837472]
2. activity of wnt8a [PMID 30837472]
   occurs in: cell surface [PMID 30837472]; apoptotic body [PMID 30837472]; epidermal stem cell [PMID 30837472]
   is causally upstream of or within, positive effect (+) step 3 (regulation of cell population proliferation) [PMID 30837472]
3. regulation of cell population proliferation
   occurs in: epidermal stem cell [PMID 30837472]